Pathway: ppGpp biosynthesis
Organism: Pseudoalteromonas translucida (strain TAC 125)

Class: Purine metabolism

Sub-pathway: ppGpp from GTP
Step 2 of 2: Guanosine-5'-triphosphate,3'-diphosphate pyrophosphatase, gene gppA (PSHAa0115), UniProt Q3IDD5, EC 3.6.1.40
  guanosine 3'-diphosphate 5'-triphosphate + H2O = guanosine 3',5'-bis(diphosphate) + phosphate + H(+) [RHEA:13073]
  Evidence for the pathway: by sequence model
